MNXR174045: 2-acylglycerol-3-phosphorylcholine acyltransferase

Reaction: Lecithin (MNXM1107699) + CoA (MNXM727276) = 2-Acylglycero-Phosphocholines (MNXM478419) + ACYL-COA (MNXM491059)
Not balanced or not checked.
EC numbers: 2.3.1.62 (2-acylglycerophosphocholine O-acyltransferase)

The same reaction in each source database:
- ModelSEED rxn17477 (2-acylglycerol-3-phosphorylcholine acyltransferase; 2-acylglycerophosphocholine O-acyltransferase; 2-acylglycerophosphocholine acyltransferase; 2.3.1.62-RXN.c; acyl-CoA:2-acyl-sn-glycero-3-phosphocholine O-acyltransferase): 2-Acylglycero-Phosphocholines + ACYL-COA = CoA + Lecithin
